L-glutamic acid decarboxylase (Glutamate decarboxylase 1, GAD1, UniProt Q42521)

Organism: Arabidopsis thaliana
Cofactors: Pyridoxal 5'-phosphate
EC: 4.1.1.15

Reactions catalysed
L-Glutamic acid => γ-Aminobutyric acid + Carbon dioxide

Function
Catalyzes the production of GABA. The calmodulin-binding is calcium-dependent and it is proposed that this may, directly or indirectly, form a calcium regulated control of GABA biosynthesis.